MNXR207197: reaction in the MetaNetX namespace

Reaction: L-leucine [side 1] + L-citrulline [side 2] + Na(+) [side 1] = L-leucine [side 2] + L-citrulline [side 1] + Na(+) [side 2]
Mass and charge balanced. Transport between compartments.
Compounds:
- L-leucine (MNXM1106761; chebi:57427), C6H13NO2, charge 0, SMILES CC(C)C[C@H]([NH3+])C(=O)[O-]
- L-citrulline (MNXM1582139; vmhM:citr_L), C6H13N3O3, charge 0, SMILES NC(=O)NCCC[C@H]([NH3+])C(=O)[O-]
- Na(+) (MNXM27; chebi:29101), Na, charge 1, SMILES [Na+]

The same reaction in each source database:
- VMH r1961: Sodium [extracellular] + L-citrulline [cytosol] + L-leucine [extracellular] => Sodium [cytosol] + L-leucine [cytosol] + L-citrulline [extracellular]
